Pathway figure: EGFR and IGF1R signaling pathways.Notes: Binding of extracellular ligands results in autophosphorylation of key tyrosine residues in the C-terminal domain of EGFR, which allows downstream proteins to bind through their Src homology 2 (SH2) domains
Paper: Advances in targeted and immunobased therapies for colorectal cancer in the genomic era. Heng Fong Seow, et al. Onco Targets Ther. 2016;9:1899-1920. PMC4821380, Figure 1
Automatic matches of the figure's words to Homo sapiens gene names (unchecked): EGFR, IRS1, GRB2, PTEN, MTOR, TSC2, TSC1, IGF1R

Caption: EGFR and IGF1R signaling pathways.Notes: Binding of extracellular ligands results in autophosphorylation of key tyrosine residues in the C-terminal domain of EGFR, which allows downstream proteins to bind through their Src homology 2 (SH2) domains. This elicits the activation of downstream signaling cascades, including Ras/Raf/MEK/ERK, PI3K/Akt, JAK/STAT, and PLC, which ultimately drive tumor-cell proliferation, survival, and invasion. Growth factor-stimulated IGF1R or IR also induces the activation of the Akt- and ERK-signaling pathways. Akt phosphorylates and inactivates TSC2, leading to activation of the mTOR pathway. Activated Akt induces feedback by inhibiting FOXO transcription factors, thereby downregulating the expression of multiple receptor tyrosine kinases (RTKs) such as EGFR, IGF1R, and IR. mTOR-signaling activation exerts negative feedback by inhibiting IRS1, thereby attenuating PI3K/Akt activation from IGF1R or IR. Negative feedback by ERK also occurs through inhibition of Raf activity, and thus self-limits the activation of ERK signaling.
